Farnesal
KEGG compound C16501

## Reactions
  Farnesol <=> Farnesal (R08145)

## Comment
  Generic compound in reaction hierarchy
  2-trans,6-trans-Farnesal

## Cross-references
  CAS: 19317-11-4
  PubChem: 47205797
  ChEBI: 24012
  KNApSAcK: C00030246
  J-GLOBAL: J14.249B
